LINC01531 (Homo sapiens): relations recorded in Comparative Toxicogenomics Database

LINC01531 is affected by aflatoxin B1 [PMID 30157460].